Class: voltage-gated ion channel

Ligands:
- Approved drug: bupivacaine (channel blocker; pIC50 4.5; mouse; PMID 17016508)
- Approved drug: bupivacaine (channel blocker; pIC50 4.0; mouse; PMID 17220193)
- Approved drug: fampridine (channel blocker; pIC50 2.4; mouse; PMID 17016508)
- Approved drug: nicotine (channel blocker; pIC50 7.4; rat; PMID 10973847)
- Approved drug: sibutramine (channel blocker; pIC50 4.7; rat; PMID 17312186)
- Approved drug: riluzole (gating inhibitor; pIC50 3.9; rat; PMID 16815868)
- phrixotoxin 1 (channel blocker; pIC50 7.1-8.7; rat; PMID 10973847)
- phrixotoxin 2 (channel blocker; pIC50 7.0; mouse; PMID 17016508, 17220193)
- phrixotoxin 2 (channel blocker; pIC50 7.1-8.7; rat; PMID 10973847)

Target: Kv4.3
Family: Voltage-gated potassium channels (Kv)
Genes: human KCND3; mouse Kcnd3; rat Kcnd3